nitric oxide biosynthesis II (mammals)

Source: MetaCyc pathway diagram

Processes:
1. L-citrulline + asp + ATP => L-arginino-succinate + diphosphate + AMP + H+
   catalysed by: argininosuccinate synthase (needs or is activated by Mg2+); arginosuccinate synthetase; ArgG
2. L-arginino-succinate <=> arg + fumarate
   catalysed by: ArgH; ArgH (needs or is activated by Co2+, Ni2+) (inhibited by a sulfhydryl reagent, Zn2+); ASAL; argininosuccinate lyase
3. H+ + 3 NADPH + 2 arg + 4 O2 => 4 H2O + 2 L-citrulline + 2 nitric oxide + 3 NADP+
   catalysed by: nitric oxide synthase; iNOS (needs or is activated by a thiol, heme b, (6R)-tetrahydrobiopterin, FMN, FAD) (inhibited by ADT); nNOS (needs or is activated by FMN, FAD, a thiol, Ca2+, (6R)-tetrahydrobiopterin, heme b) (inhibited by N-nitro-L-arginine); eNOS (needs or is activated by FMN, FAD, a thiol, Ca2+, (6R)-tetrahydrobiopterin, heme b) (inhibited by N-nitro-L-arginine, L-N6-methyl-L-arginine)

Identifier: PWY-4983
